ESRG (Homo sapiens): relations recorded in Comparative Toxicogenomics Database
Pathway Commons computed the links between genes from records about chemicals. Many just mean that two genes share a chemical or a treatment in the cited papers.

ESRG has its expression controlled by BMP4 [PMID 34480604]; EGF [PMID 34480604]; FGF1 [PMID 34480604]; FGF2 [PMID 34480604]; FGF9 [PMID 34480604]; HGF [PMID 34480604]; INHBA [PMID 34480604]; NOG [PMID 27188386]; WNT3A [PMID 34480604].
ESRG is affected by CHIR 99021 [PMID 34480604]; L-ascorbic acid [PMID 34480604]; L-ascorbic acid 2-phosphate [PMID 34480604]; N,N-diethyl-m-toluamide [PMID 28991164]; XAV939 [PMID 34480604]; all-trans-retinoic acid [PMID 21934132]; arotinoid acid [PMID 34480604]; belinostat [PMID 26272509, 27188386]; benzo[a]pyrene [PMID 30157460]; cortisol [PMID 34480604]; dorsomorphin [PMID 27188386]; entinostat [PMID 26272509, 27188386]; fipronil [PMID 28991164]; methylmercury chloride [PMID 28001369]; nickel atom [PMID 24768652]; panobinostat [PMID 26272509, 27188386]; phenylmercury acetate [PMID 26272509, 27188386]; propofol [PMID 35238236]; trichostatin A [PMID 26272509, 27188386]; valproic acid [PMID 23179753, 24383497, 25979313, 27188386].